MK 473
Mus musculus, Comparative Toxicogenomics Database, MeSH C015765

MK 473 results in decreased activity of protein:
- Panx1 (PMID 19023039)

Interactions in context:
- MK 473 inhibits the reaction [IFNG protein results in increased expression of NOS2 mRNA] (PMID 19446535)
- MK 473 inhibits the reaction [IFNG protein results in increased metabolism of Nitric Oxide] (PMID 19446535)
